jasmonoyl-L-isoleucine inactivation

8 reactions in ModelSEED biochemistry, ordered through shared intermediates.

1. RXN-10451.c (rxn20924): 3-phosphoadenylylsulfate + 12-Hydroxyjasmonates <=> Adenosine 3-5-bisphosphate + H+ + 12-Hydroxyjasmonate-Sulfates. EC 2.8.2.-
2. RXN-12421.c (rxn22887): NADPH + O2 + H+ + (+)-7-iso-JA-L-Ile => H2O + NADP + (3R, 7S)-12-OH-JA-Ile. EC 1.14.13.-
3. unnamed reaction (rxn41043): O2 + Reduced flavin + (3R, 7S)-12-OH-JA-Ile <=> 2 H2O + H+ + Flavin + (+)-7-epi-12-oxojasmonoyl-L-isoleucine
4. unnamed reaction (rxn42509): O2 + Reduced flavin + (+)-7-epi-12-oxojasmonoyl-L-isoleucine <=> H2O + 2 H+ + Flavin + (+)-7-epi-12-hydroxy-12-oxojasmonoyl-L-isoleucine
5. unnamed reaction (rxn46501): O2 + Reduced flavin + (+)-7-iso-JA-L-Ile <=> H2O + H+ + Flavin + (3R, 7S)-12-OH-JA-Ile
6. unnamed reaction (rxn44634): H2O + (3R, 7S)-12-OH-JA-Ile <=> L-Isoleucine + Z-12-hydroxyjasmonate
7. unnamed reaction (rxn42498): 3-phosphoadenylylsulfate + Z-12-hydroxyjasmonate <=> Adenosine 3-5-bisphosphate + H+ + cis-12-sulfojasmonate. EC 2.8.2.39
8. unnamed reaction (rxn46878): UDP-glucose + Z-12-hydroxyjasmonate <=> UDP + H+ + cis-12-hydroxyjasmonate 12-O-beta-D-glucoside. dG'0 -3.0 +/- 0.6 kcal/mol (eQuilibrator)

Classes: Inactivation; Activation/Inactivation/Interconversion